MED6 (SGD:S000001100)
GO-CAM causal activity model. Organism: Saccharomyces cerevisiae S288C.

Annotated activities:
- MED6 acts in RNA polymerase II preinitiation complex assembly [PMID 9234719]
- MED6 acts in positive regulation of transcription by RNA polymerase II [PMID 9234719]
- MED6 has transcription coactivator activity [PMID 9234719]
Other statements:
- MED6 (part of core mediator complex) [PMID 9891034]